pamoic acid
organism not stated, Comparative Toxicogenomics Database, MeSH C004368

Interactions in context:
- pamoic acid binds to and results in increased activity of GPR35 protein (PMID 21950657)
